A KEGG ortholog group

Pathways
- Glycolysis / Gluconeogenesis
- Starch and sucrose metabolism
- Phosphotransferase system (PTS)

Functional classification
- KEGG pathway modules > Structural complex > Environmental information processing > Phosphotransferase system (PTS) > M00266  PTS system, maltose and glucose-specific II component
- Enzymes > 2. Transferases > 2.7  Transferring phosphorus-containing groups > 2.7.1  Phosphotransferases with an alcohol group as acceptor > 2.7.1.69  protein-Npi-phosphohistidine---sugar phosphotransferase
- Transporters > Phosphotransferase System (PTS) > Enzyme II > Maltose and glucose-specific II component

The ortholog described above: PTS system, maltose and glucose-specific IIB component
KEGG ortholog K02790
Symbol: PTS-Mal-EIIB, malX
EC: 2.7.1.69

Cross-references
- COG:
- GO:
